MNXR169780: reaction in the MetaNetX namespace

Reaction: diphosphate + 8,9-epoxy-(5Z,11Z,14Z)-eicosatrienoyl-CoA + AMP = ATP + 8,9-epoxy-(5Z,11Z,14Z)-eicosatrienoate + CoA
Mass and charge balanced.

The same reaction in each source database:
- Rhea 52008: 8,9-epoxy-(5Z,11Z,14Z)-eicosatrienoate + ATP + CoA = 8,9-epoxy-(5Z,11Z,14Z)-eicosatrienoyl-CoA + AMP + diphosphate
